# Aminobenzoate sodium (USP)
KEGG drug D02907
Also called: Sodium aminobenzoate

Properties
  Formula: C7H6NO2. Na
  Exact mass: 159.0296
  Mol weight: 159.12

Efficacy
  Analgesic

Targets
  SCN1A
  SCN2A
  SCN3A
  SCN4A
  SCN5A
  SCN8A
  SCN9A
  SCN10A
  SCN11A

Class
  Neuropsychiatric agent
  DG02030  Anesthetics
  DG01675  Local anesthetic
  DG01674  Esterified local anesthetic

Classification
  Anatomical Therapeutic Chemical (ATC) classification > D DERMATOLOGICALS > D02 EMOLLIENTS AND PROTECTIVES > D02B PROTECTIVES AGAINST UV-RADIATION > D02BA Protectives against UV-radiation for topical use > D02BA01 Aminobenzoic acid
  Drug groups > Neuropsychiatric agent > DG02030  Anesthetics > DG01675  Local anesthetic > DG01674  Esterified local anesthetic > DG00379  Aminobenzoic acid
  Target-based classification of drugs > Ion channels > Voltage-gated ion channels > Sodium channels > SCN1A
  Target-based classification of drugs > Ion channels > Voltage-gated ion channels > Sodium channels > SCN2A
  Target-based classification of drugs > Ion channels > Voltage-gated ion channels > Sodium channels > SCN3A
  Target-based classification of drugs > Ion channels > Voltage-gated ion channels > Sodium channels > SCN4A
  Target-based classification of drugs > Ion channels > Voltage-gated ion channels > Sodium channels > SCN5A
  Target-based classification of drugs > Ion channels > Voltage-gated ion channels > Sodium channels > SCN8A
  Target-based classification of drugs > Ion channels > Voltage-gated ion channels > Sodium channels > SCN9A
  Target-based classification of drugs > Ion channels > Voltage-gated ion channels > Sodium channels > SCN10A
  Target-based classification of drugs > Ion channels > Voltage-gated ion channels > Sodium channels > SCN11A

Comment
  ATC code: D02BA01
  Chemical structure group: DG00379
  Product (DG00379): D00552<JP>

Cross-references
  CAS: 555-06-6
  PubChem: 17397064
  LigandBox: D02907
  NIKKAJI: J38.360K
